EC 2.7.7.83: UDP-N-acetylgalactosamine diphosphorylase (BRENDA)
BRENDA pathways: UDP-GlcNAc biosynthesis; degradation of hexoses; glycogen biosynthesis
KEGG pathways: Amino sugar and nucleotide sugar metabolism; Biosynthesis of secondary metabolites; Galactose metabolism; Glycerolipid metabolism; Pentose and glucuronate interconversions; Starch and sucrose metabolism
MetaCyc pathways: UDP-N-acetyl-D-galactosamine biosynthesis II; UDP-N-acetyl-D-galactosamine biosynthesis III; UDP-N-acetyl-D-glucosamine biosynthesis I; UDP-N-acetyl-D-glucosamine biosynthesis II; UDP-alpha-D-glucose biosynthesis; peptidoglycan recycling I; stachyose degradation; sucrose biosynthesis II; sucrose degradation II (sucrose synthase); type I lipoteichoic acid biosynthesis (S. aureus)

Protein in Homo sapiens: studied in [Wang-Gillam 1998]; UAP1 (Q16222) [Peneff 2001, Chen 2020]
Substrates and products in Homo sapiens: UTP + N-acetyl-D-galactosamine 1-phosphate <=> diphosphate + UDP-N-acetyl-D-galactosamine [Wang-Gillam 1998]; UTP + N-acetyl-D-glucosamine 1-phosphate <=> diphosphate + UDP-N-acetyl-D-glucosamine [Wang-Gillam 1998]; diphosphate + UDP-N-acetyl-alpha-D-galactosamine <=> UTP + N-acetyl-alpha-D-galactosamine 1-phosphate [Peneff 2001]; diphosphate + UDP-N-acetylglucosamine <=> UTP + N-acetylglucosamine 1-phosphate [Peneff 2001]; UTP + N-acetyl-alpha-D-galactosamine 1-phosphate <=> diphosphate + UDP-N-acetyl-alpha-D-galactosamine [Peneff 2001]; UTP + N-acetylglucosamine 1-phosphate <=> diphosphate + UDP-N-acetylglucosamine [Peneff 2001]; UTP + N-acetyl-alpha-D-glucosamine 1-phosphate -> diphosphate + UDP-N-acetyl-alpha-D-glucosamine (AGX1) [Chen 2020]
Metals and ions in Homo sapiens: Mg2+ (required) [Chen 2020]
KM in Homo sapiens: 0.24 mM for N-acetyl-D-glucosamine 1-phosphate (GST-fusion protein, N-acetylglucosamine 1-phosphate, pH 7.5, 37°C) [Wang-Gillam 1998]; 0.32 mM for N-acetyl-D-glucosamine 1-phosphate (GST-fusion protein, N-acetyl-D-glucosamine 1-phosphate, pH 7.5, 37°C) [Wang-Gillam 1998]; 0.38 mM for N-acetyl-D-galactosamine 1-phosphate (GST-fusion protein, N-acetyl-D-galactosamine 1-phosphate, pH 7.5, 37°C) [Wang-Gillam 1998]; 1.3 mM for N-acetyl-D-galactosamine 1-phosphate (GST-fusion protein, N-acetyl-D-galactosamine 1-phosphate, pH 7.5, 37°C) [Wang-Gillam 1998]; 0.0053 mM for N-acetylglucosamine 1-phosphate (wild type protein, pH 8.0, 30°C) [Peneff 2001]; 0.006 mM for N-acetylglucosamine 1-phosphate (wild type protein, pH 8.0, 30°C) [Peneff 2001]; 0.032 mM for UDP-N-acetylglucosamine (wild type protein, pH 8.0, 30°C) [Peneff 2001]; 0.049 mM for UTP (wild type protein, pH 8.0, 30°C) [Peneff 2001]; 0.053 mM for UTP (wild type protein, pH 8.0, 30°C) [Peneff 2001]; 0.5 mM for UDP-N-acetyl-alpha-D-galactosamine (wild type protein, pH 8.0, 30°C) [Peneff 2001]; 0.53 mM for UDP-N-acetyl-alpha-D-galactosamine (wild type protein, pH 8.0, 30°C) [Peneff 2001]
kcat/KM in Homo sapiens: 180 mM-1 s-1 for UDP-N-acetyl-alpha-D-galactosamine (wild type protein, pH 8.0, 30°C) [Peneff 2001]; 200 mM-1 s-1 for UDP-N-acetyl-alpha-D-galactosamine (wild type protein, pH 8.0, 30°C) [Peneff 2001]; 1200 mM-1 s-1 for UTP (wild type protein, pH 8.0, 30°C) [Peneff 2001]; 1400 mM-1 s-1 for UTP (wild type protein, pH 8.0, 30°C) [Peneff 2001]; 2000 mM-1 s-1 for UDP-N-acetylglucosamine (wild type protein, pH 8.0, 30°C) [Peneff 2001]; 2200 mM-1 s-1 for UDP-N-acetylglucosamine (wild type protein, pH 8.0, 30°C) [Peneff 2001]; 11200 mM-1 s-1 for N-acetylglucosamine 1-phosphate (wild type protein, pH 8.0, 30°C) [Peneff 2001]; 12200 mM-1 s-1 for N-acetylglucosamine 1-phosphate (wild type protein, pH 8.0, 30°C) [Peneff 2001]
Specific activity in Homo sapiens: 0.119 µmol/min/mg (GST-fusion protein, N-acetyl-D-galactosamine 1-phosphate, GST protein shows 0.02 micromol/min/mg in the assay, pH 7.5, 37°C) [Wang-Gillam 1998]; 0.3 µmol/min/mg (GST fusion removed, N-acetyl-D-galactosamine 1-phosphate, pH 7.5, 37°C) [Wang-Gillam 1998]; 0.525 µmol/min/mg (GST-fusion protein, N-acetyl-D-glucosamine 1-phosphate, GST protein shows 0.033 micromol/min/mg in the assay, pH 7.5, 37°C) [Wang-Gillam 1998]; 0.887 µmol/min/mg (GST-fusion protein, N-acetyl-D-glucosamine 1-phosphate, GST protein shows 0.033 micromol/min/mg in the assay, pH 7.5, 37°C) [Wang-Gillam 1998]; 1.342 µmol/min/mg (GST-fusion protein, N-acetyl-D-galactosamine 1-phosphate, GST protein shows 0.02 micromol/min/mg in the assay, pH 7.5, 37°C) [Wang-Gillam 1998]; 5.873 µmol/min/mg (GST fusion removed, N-acetyl-D-glucosamine 1-phosphate, pH 7.5, 37°C) [Wang-Gillam 1998]; 5.919 µmol/min/mg (GST fusion removed, N-acetyl-D-glucosamine 1-phosphate, pH 7.5, 37°C) [Wang-Gillam 1998]; 14.9 µmol/min/mg (GST fusion removed, N-acety-D-lgalactosamine 1-phosphate, pH 7.5, 37°C) [Wang-Gillam 1998]; 0.9 µmol/min/mg (R115A mutant protein, pH 8.0, 30°C) [Peneff 2001]; 1.5 µmol/min/mg (R115A mutant protein, pH 8.0, 30°C) [Peneff 2001]; 68 µmol/min/mg (wild type protein, pH 8.0, 30°C) [Peneff 2001]; 69 µmol/min/mg (wild type protein, pH 8.0, 30°C) [Peneff 2001]
Function in Homo sapiens: malfunction (the naturally occuring UAP1 A229T mutation is potentially pathogenic. The A229T mutation induces structural changes, leading to reduced thermal stability and activity of the mutant compared to wild-type) [Chen 2020]; the human UAP1 gene encodes two different isoforms, named AGX1 and AGX2, with AGX1 being more abundant in testis and AGX2 in somatic tissues [Chen 2020]
Source tissue in Homo sapiens: testis [Wang-Gillam 1998, Chen 2020]; astrocyte [Peneff 2001]; cartilage [Peneff 2001]; the human UAP1 gene encodes two different isoforms, named AGX1 and AGX2, with AGX1 being more abundant in testis and AGX2 in somatic tissues. AGX-1 is an UDP-N-acetylgalactosamine diphosphorylase, EC 2.7.7.83, and AGX-2 is an UDP-N-acetylglucosamine diphosphorylase, EC 2.7.7.23 [Chen 2020]
Variants in Homo sapiens: R115A (activity drastically affected) [Peneff 2001]; R115A (activity drastically affected, no dimer formation) [Peneff 2001]; A229T (naturally occuring enzyme AGX1 mutation, and site-directed mutagenesis, the A229T mutation causes a reduction of protein thermal stability compared to wild-type AGX1, and AGX1A229T has lower activity in producing UDP-GlcNA. In diploid organisms, haploinsufficiency is a phenomenon in which a single copy of a functional gene is not sufficient to produce the normal/wild-type phenotype. The patient is only heterozygous for the UAP1 A229T missense mutation. The UAP1 gene is potentially haploinsufficient and LoF intolerant, and the heterozygous UAP1 A229T mutation is potentially pathogenic. The recombinant mutant enzyme shows a reduction of the melting temperature (Tm) by approximately 5.3°C compared to wild-type. The A229T mutation induces structural changes. The R228-E44 interaction is abolished in the AGX1A229T structure caused by the position shift of R228. The pushing effect is likely due to the bulkier side chain of threonine compared to that of alanine. Along with the conformational change of the N-terminal domain in the AGX1A229T structure, M218 is shifted by 0.8 A away from R169, weakening the Q112-R169-M218 interaction) [Chen 2020]
Subunits in Homo sapiens: x * 57000, SDS-PAGE [Wang-Gillam 1998]; x * 64000, SDS-PAGE [Wang-Gillam 1998]; homodimer (2 * 74000, gel filtration) [Peneff 2001]; monomer (74000, gel filtration) [Peneff 2001]
Molecular weight in Homo sapiens: 57000 Da (x * 57000, SDS-PAGE) [Wang-Gillam 1998]; 64000 Da (x * 64000, SDS-PAGE) [Wang-Gillam 1998]; 74000 Da (gel filtration) [Peneff 2001]; 74000 Da (2 * 74000, gel filtration) [Peneff 2001]; 120000 Da (gel filtration) [Peneff 2001]
pH optimum in Homo sapiens: 7.5 (assay at) [Chen 2020]
Crystal structure in Homo sapiens: vapor diffusion technique, PEG600, 20°C, pH5.7 [Peneff 2001]; purified recombinant detagged AGX1A229T in complex with UDP-GlcNAc, X-ray diffraction structure determination and analysis at 1.7 A resolution, molecular replacement using the published AGX1 structure (PDB ID 1JV1) as a search model [Chen 2020]
Cloning in Homo sapiens: GST fusion protein expressed in Escherichia coli JM109 [Wang-Gillam 1998]; expressed in Escherichia coli XL1 Blue [Peneff 2001]; gene UAP1 encodes two different isoforms, named AGX1 and AGX2, recombinant expression of N-terminally GST-tagged wild-type and mutant AGX1 in Escherichia coli strain (DE3) pLysS [Chen 2020]
Purification in Homo sapiens: affinity chromatography (glutathione-Sepharose), GST part removed [Wang-Gillam 1998]; anion exchange, phenyl interaction and gel filtration [Peneff 2001]; recombinant N-terminally GST-tagged wild-type and mutant AGX1 from Escherichia coli strain (DE3) pLysS by glutathione affinity chromatography, the tag is cleaved off by PreScission protease, followed by gel filtration, and ultrafiltration [Chen 2020]
Names used in Homo sapiens: UDP-N-acetylhexosamine pyrophosphorylase AGX1 (isoform of AGX2) [Wang-Gillam 1998]; UDP-N-acetylhexosamine pyrophosphorylase AGX2 (isoform of AGX1) [Wang-Gillam 1998]; N-acetylglucosamine 1-phosphate uridyltransferase [Peneff 2001]; UAP1 [Peneff 2001, Chen 2020]; UDP-N-acetylglucosamine pyrophosphorylase AGX1 (alternatively spliced isoform to AGX2, differs from those referenced in the literature by one change: S445G (most probably a gene polymorphism)) [Peneff 2001]; UDP-N-acetylglucosamine pyrophosphorylase AGX2 (alternatively spliced isoform to AGX1, differs from those referenced in the literature by two changes: S445G and Q454S (most probably a gene polymorphism)) [Peneff 2001]; AGX-1 (UniProt) [Chen 2020]; AGX1 [Chen 2020]; UDP-N-acetylgalactosamine pyrophosphorylase (UniProt) [Chen 2020]; UDP-N-acetylhexosamine pyrophosphorylase (UniProt) [Chen 2020]

Protein in Sulfurisphaera tokodaii: STK_04520 (Q975F9) [Zhang 2010, Zhang 2015, Dadashipour 2018]; STK_04520 (Q975F9) (Sulfolobus tokodaii) [Honda 2018]
Natural substrates and products in Sulfurisphaera tokodaii: UTP + N-acetyl-alpha-D-galactosamine 1-phosphate -> diphosphate + UDP-N-acetyl-alpha-D-galactosamine [Zhang 2015, Honda 2018]; UTP + N-acetyl-alpha-D-galactosamine 1-phosphate -> diphosphate + UDP-N-acetyl-alpha-D-galactosamine (the enzyme is involved in biosyntheis of UDP-N-acetyl-alpha-D-galactosamine) [Dadashipour 2018]; UTP + N-acetyl-alpha-D-glucosamine 1-phosphate -> diphosphate + UDP-N-acetyl-alpha-D-glucosamine (reaction of EC 2.7.7.23) [Honda 2018]
Substrates and products in Sulfurisphaera tokodaii: diphosphate + UDP-N-acetyl-alpha-D-galactosamine -> UTP + N-acetyl-alpha-D-galactosamine 1-phosphate [Zhang 2010]; the enzyme has multiple sugar-1-phosphate nucleotidylyltransferase, EC 2.7.7.37, and amino-sugar-1-phosphate acetyltransferase, EC 2.3.1.157, activities, overview. In addition to glucosamine-1-phosphate acetyltransferase activity, it possesses unique galactosamine-1-phosphate acetyltransferase activity. Also, the enzyme possesses GlcNAc-1-phosphate nucleotidylyltransferase, EC 2.7.7.23, and N-acetyl-D-galactosamine-1-phosphate uridyltransferase, EC 2.7.7.83, activities, as well as the expected glucose-1-phosphate thymidylyltransferase, EC 2.7.7.24, activity [Zhang 2015]; UTP + N-acetyl-alpha-D-galactosamine 1-phosphate -> diphosphate + UDP-N-acetyl-alpha-D-galactosamine [Dadashipour 2018]; UTP + alpha-D-glucose 1-phosphate -> diphosphate + UDP-alpha-D-glucose [Honda 2018]
Metals and ions in Sulfurisphaera tokodaii: Mg2+ (required) [Zhang 2015, Honda 2018]; the three-dimensional structure of the ST0452 mutant Y97N is not changed by due to lack of metals but the interactions with the substrate is slightly modified, which might cause the activity to increase [Honda 2018]
Function in Sulfurisphaera tokodaii: physiological function (because the multifunctional ST0452 protein is capable of catalyzing the last two reactions (Ec 2.3.1.157 and EC 2.7.7.23 (UDP-N-acetylglucosamine diphosphorylase)) of the bacteria-type four-step biosynthesis pathway of UDP-GlcNAc from fructose 6-phosphate, the ST0452 protein plays an important role for the bacteria-type UDP-GlcNAc biosynthesis pathway in this archaeon) [Zhang 2010]; the ST0452 protein contains only two Cys residues, it is unlikely that CysCys bonds contribute to its thermostability [Zhang 2015]; metabolism (the enzyme is involved in biosyntheis of UDP-N-acetylgalactosamine) [Dadashipour 2018]; analysis of the overall structure of wild-type ST0452 protein (PDB ID 2GGO), residue 97 (Asn) interacts with the O-5 atom of N-acetylglucosamine (GlcNAc) in the complex without metal ions. UTP forms hydrogen bond interactions with seven residues, i.e. the main chain atoms of the position 8 Ala, position 9 Gly, position 12 Glu, position 79 Gly, and position 98 Gly residues and the side chain atoms of the position 13 Arg and position 73 Gln residues. The position 13 Arg and position 73 Gln residues appear to form more stable interactions than the other residues, with the position 13 Arg residue forming two hydrogen bonds with the phosphoryl group at the gamma-site and the amide group of the position 73 Gln residue forming a salt bridge with the uracil nucleobase in UTP [Honda 2018]; physiological function (enzyme ST0452 is multifunctional) [Honda 2018]
Variants in Sulfurisphaera tokodaii: H308A (site-directed mutagenesis, the mutant shows highly reduced activity compared to the wild-type) [Zhang 2015]; K337A (site-directed mutagenesis) [Zhang 2015]; K340A (site-directed mutagenesis) [Zhang 2015]; construction of expression vectors encoding a series of ST0452 C-terminal deletion mutants with hexahistidine tags at their C-termini, designated pST0452(DC005)H, pST0452(DC011)H, pST0452(DC021)H, pST0452(DC031)H, pST0452(DC041) H, pST0452(DC051)H, pST0452(DC071)H, pST0452 (DC121)H and pST0452(DC171)H. The deletion mutants retain the same tertiary structures as the wild-type ST0452 protein [Zhang 2015]; N331A (site-directed mutagenesis) [Zhang 2015]; Y311A (site-directed mutagenesis) [Zhang 2015]; all proteins substituted at position 146 have drastically decreased activities, whereas several proteins substituted at position 80 show higher GlcNAc-1-P UTase activity, compared to that of the wild-type protein [Honda 2018]; T80A (site-directed mutagenesis, the mutant shows increased GlcNAc-1-P and Glc-1-P UTase activity compared to wild-type) [Honda 2018]; T80C (site-directed mutagenesis, the mutant shows slightly reduced GlcNAc-1-P UTase activity compared to wild-type) [Honda 2018]; T80D (site-directed mutagenesis, the mutant shows increased Glc-1-P UTase activity and reduced GlcNAc-1-P UTase activity compared to wild-type) [Honda 2018]; T80E (site-directed mutagenesis, the mutant shows no Glc-1-P UTase activity and highly reduced GlcNAc-1-P UTase activity) [Honda 2018]; T80F (site-directed mutagenesis, the mutant shows no and Glc-1-P UTase and GlcNAc-1-P UTase activity) [Honda 2018]; T80G (site-directed mutagenesis, the mutant shows increased GlcNAc-1-P and Glc-1-P UTase activity compared to wild-type) [Honda 2018]; T80H (site-directed mutagenesis, the mutant shows increased Glc-1-P UTase activity and reduced GlcNAc-1-P UTase activity compared to wild-type) [Honda 2018]; T80I (site-directed mutagenesis, the mutant shows no Glc-1-P UTase and GlcNAc-1-P UTase activity) [Honda 2018]; T80K (site-directed mutagenesis, the mutant shows no Glc-1-P UTase activity and highly reduced GlcNAc-1-P UTase activity) [Honda 2018]; T80L (site-directed mutagenesis, the mutant shows reduced GlcNAc-1-P UTase activity and no Glc-1-P UTase activity) [Honda 2018]; T80M (site-directed mutagenesis, the mutant shows reduced GlcNAc-1-P UTase activity and no Glc-1-P UTase activity) [Honda 2018]; T80N (site-directed mutagenesis, the mutant shows increased GlcNAc-1-P UTase activity compared to wild-type) [Honda 2018]
Variants in Sulfurisphaera tokodaii: T80P (site-directed mutagenesis, the mutant shows slightly reduced GlcNAc-1-P UTase activity compared to wild-type) [Honda 2018]; T80Q (site-directed mutagenesis, the mutant shows increased GlcNAc-1-P and Glc-1-P UTase activity compared to wild-type) [Honda 2018]; T80R (site-directed mutagenesis, the mutant shows no Glc-1-P UTase activity and highly reduced GlcNAc-1-P UTase activity) [Honda 2018]; T80S (site-directed mutagenesis, the mutant shows the mutant shows increased GlcNAc-1-P UTase activity compared to wild-type) [Honda 2018]; T80S/Y97N (site-directed mutagenesis, the mutant shows 6.5times higher activity with N-acetylglucosamine-1-phosphate compared to that of the wild-type ST0452 protein) [Honda 2018]; T80V (site-directed mutagenesis, the mutant shows slightly reduced GlcNAc-1-P UTase activity compared to wild-type) [Honda 2018]; T80W (site-directed mutagenesis, the mutant shows no Glc-1-P UTase activity and highly reduced GlcNAc-1-P UTase activity) [Honda 2018]; T80Y (site-directed mutagenesis, the mutant shows no Glc-1-P UTase activity and highly reduced GlcNAc-1-P UTase activity) [Honda 2018]; Y97N (naturally occuring mutation, the Y97N mutant of the ST0452 protein, isolated from Sulfolobus tokodaii, exhibits over 4times higher N-acetylglucosamine-1-phosphate (GlcNAc-1-P) uridyltransferase (UTase, EC 2.7.7.23) activity, compared with that of the wild-type ST0452 protein, three-dimensional structure analysis of the Y97N protein. The overall structure is almost identical to that of the wild-type ST0452 protein (PDB ID 2GGO), with residue 97 (Asn) interacting with the O-5 atom of N-acetylglucosamine (GlcNAc) in the complex without metal ions) [Honda 2018]
Subunits in Sulfurisphaera tokodaii: the enzyme contains the the N-terminal nucleotidylyltransferase domain (residues 1210) and the C-terminal acetyltransferase domain (residues 211401), respectively. Comparisons of the crystal structures of the ST0452 protein, PDB ID GGO, and Escherichia coli protein EcGlmU2, PDB ID 2OI5, comparison with ST0452 mutant enzymes, overview. Despite the structural similarities between the N- and C-termini of the ST0452 protein and those of Escherichia coli EcGlmU, the thermostabilities of the two proteins differ greatly, as EcGlmU is a mesophilic enzyme. The structures of these proteins do not correlate directly with their thermostability [Zhang 2015]; trimer (the C-terminal domain of the ST0452 protein, with its LbetaH structure, appears to be essential for the formation of its trimeric form and, in turn, the high stability of the entire ST0452 protein) [Zhang 2015]
pH optimum in Sulfurisphaera tokodaii: 7.5 (assay at) [Zhang 2010, Zhang 2015, Honda 2018]
Temperature optimum in Sulfurisphaera tokodaii: 80 °C (assay at) [Zhang 2010, Zhang 2015, Honda 2018]
Crystal structure in Sulfurisphaera tokodaii: purified recombinant enzyme mutant Y97N in complex with UTP or N-acetyl-alpha-D-glucosamine 1-phosphate, sitting drop vapor diffusion method, mixing of 11 mg/ml protein with ligands 5 mM UDP-GlcNAc and 10 mM (NH4)2SO4 (to form the complex with UDP-GlcNAc) or 5 mM UTP and 10 mM (NH4)2SO4 (to form the complex with UTP), and with cyrstallization solution containing 20% w/v PEG 3350 and 0.2 M potassium citrate tribasic monohydrate, X-ray diffraction structure determination and analysis at 2.91 and 2.09 A resolution, respectively [Honda 2018]
Cloning in Sulfurisphaera tokodaii: gene ST0452, recombinant expression of C-terminally His6-tagged wild-type and mutant enzymes in Escherichia coli strain BL21-Codon Plus(DE3)-RIL [Zhang 2015]; recombinant expression of His-tagged wild-type enzyme and mutant Y97N in Escherichia coli strain BL21-CodonPlus(DE3)-RIPL [Honda 2018]
Purification in Sulfurisphaera tokodaii: recombinant His-tagged wild-type enzyme and mutant Y97N from Escherichia coli strain BL21-CodonPlus(DE3)-RIPL by nickel affinity chromatography and ultrafiltration [Honda 2018]
Names used in Sulfurisphaera tokodaii: N-acetyl-D-galactosamine-1-phosphate uridyltransferase [Zhang 2015]; ST0452 [Zhang 2015, Dadashipour 2018, Honda 2018]; GalNAc-1-P UTase [Honda 2018]; see also EC 2.7.7.23 [Honda 2018]; STK_04520 [Honda 2018]

Protein in Sulfurisphaera tokodaii DSM 16993: STK_04520 (Q975F9) [Dadashipour 2018]; STK_04520 (Q975F9) (Sulfolobus tokodaii) [Honda 2018]
Natural substrates and products in Sulfurisphaera tokodaii DSM 16993: UTP + N-acetyl-alpha-D-galactosamine 1-phosphate -> diphosphate + UDP-N-acetyl-alpha-D-galactosamine (the enzyme is involved in biosyntheis of UDP-N-acetyl-alpha-D-galactosamine) [Dadashipour 2018]; UTP + N-acetyl-alpha-D-galactosamine 1-phosphate -> diphosphate + UDP-N-acetyl-alpha-D-galactosamine [Honda 2018]; UTP + N-acetyl-alpha-D-glucosamine 1-phosphate -> diphosphate + UDP-N-acetyl-alpha-D-glucosamine (reaction of EC 2.7.7.23) [Honda 2018]
Substrates and products in Sulfurisphaera tokodaii DSM 16993: UTP + N-acetyl-alpha-D-galactosamine 1-phosphate -> diphosphate + UDP-N-acetyl-alpha-D-galactosamine [Dadashipour 2018]

Protein in Sulfurisphaera tokodaii 7: STK_04520 (Q975F9) [Zhang 2010]; STK_04520 (Q975F9) (Sulfolobus tokodaii) [Honda 2018]
Natural substrates and products in Sulfurisphaera tokodaii 7: UTP + N-acetyl-alpha-D-galactosamine 1-phosphate -> diphosphate + UDP-N-acetyl-alpha-D-galactosamine [Honda 2018]; UTP + N-acetyl-alpha-D-glucosamine 1-phosphate -> diphosphate + UDP-N-acetyl-alpha-D-glucosamine (reaction of EC 2.7.7.23) [Honda 2018]
Substrates and products in Sulfurisphaera tokodaii 7: diphosphate + UDP-N-acetyl-alpha-D-galactosamine -> UTP + N-acetyl-alpha-D-galactosamine 1-phosphate [Zhang 2010]

Protein in Sulfurisphaera tokodaii JCM 10545 / Sulfurisphaera tokodaii NBRC 100140: STK_04520 (Q975F9) (Sulfolobus tokodaii) [Honda 2018]
Natural substrates and products in Sulfurisphaera tokodaii JCM 10545 / Sulfurisphaera tokodaii NBRC 100140: UTP + N-acetyl-alpha-D-galactosamine 1-phosphate -> diphosphate + UDP-N-acetyl-alpha-D-galactosamine [Honda 2018]; UTP + N-acetyl-alpha-D-glucosamine 1-phosphate -> diphosphate + UDP-N-acetyl-alpha-D-glucosamine (reaction of EC 2.7.7.23) [Honda 2018]

Protein in Sulfurisphaera tokodaii DSM 16993 / JCM 10545 / NBRC 100140 / 7: STK_04520 (Q975F9) [Zhang 2015]

References:
[Wang-Gillam 1998] Wang-Gillam, A.; Pastuszak, I.; Elbein, A.D. A 17-amino acid insert changes UDP-N-acetylhexosamine pyrophosphorylase specificity from UDP-GalNAc to UDP-GlcNAc (1998), J. Biol. Chem., 273, 27055-27057.
[Peneff 2001] Peneff, C.; Ferrari, P.; Charrier, V.; Taburet, Y.; Monnier, C.; Zamboni, V.; Winter, J.; Harnois, M.; Fassy, F.; Bourne, Y. Crystal structures of two human pyrophosphorylase isoforms in complexes with UDPGlc(Gal)NAc: Role of the alternatively spliced insert in the enzyme oligomeric assembly and active site architecture (2001), EMBO J., 20, 6191-6202.
[Zhang 2010] Zhang, Z.; Akutsu, J.; Kawarabayasi, Y. Identification of novel acetyltransferase activity on the thermostable protein ST0452 from Sulfolobus tokodaii strain 7 (2010), J. Bacteriol., 192, 3287-3293.
[Zhang 2015] Zhang, Z.; Shimizu, Y.; Kawarabayasi, Y. Characterization of the amino acid residues mediating the unique amino-sugar-1-phosphate acetyltransferase activity of the archaeal ST0452 protein (2015), Extremophiles, 19, 417-427.
[Dadashipour 2018] Dadashipour, M.; Iwamoto, M.; Hossain, M.M.; Akutsu, J.I.; Zhang, Z.; Kawarabayasi, Y. Identification of a direct biosynthetic pathway for UDP-N-acetylgalactosamine from glucosamine-6-phosphate in thermophilic crenarchaeon Sulfolobus tokodaii (2018), J. Bacteriol., 200, e00048-18 .
[Honda 2018] Honda, Y.; Nakano, S.; Ito, S.; Dadashipour, M.; Zhang, Z.; Kawarabayasi, Y. Improvement of ST0452 N-acetylglucosamine-1-phosphate uridyltransferase activity by the cooperative effect of two single mutations identified through structure-based protein engineering (2018), Appl. Environ. Microbiol., 84, e02213-18 .
[Chen 2020] Chen, X.; Raimi, O.G.; Ferenbach, A.T.; van Aalten, D.M.F. A missense mutation in a patient with developmental delay affects the activity and structure of the hexosamine biosynthetic pathway enzyme AGX1 (2020), FEBS Lett., 595, 110-122 .